DTMP biosynthesis via salvage pathway in Shigella flexneri serotype 5b (strain 8401)

Class: Pyrimidine metabolism

Sub-pathway: dTMP from thymine
Step 1 of 2: Thymidine phosphorylase, gene deoA (SFV_4416), UniProt Q0SX29, EC 2.4.2.4
  thymidine + phosphate = 2-deoxy-alpha-D-ribose 1-phosphate + thymine [RHEA:16037]
  Function: The enzymes which catalyze the reversible phosphorolysis of pyrimidine nucleosides are involved in the degradation of these compounds and in their utilization as carbon and energy sources, or in the rescue of pyrimidine bases for nucleotide synthesis.
  Evidence for the pathway: by sequence model
